Heme O biosynthesis in Streptomyces griseus subsp. griseus (strain JCM 4626 / CBS 651.72 / NBRC 13350 / KCC S-0626 / ISP 5235)

Class: Porphyrin-containing compound metabolism

Sub-pathway: heme O from protoheme
Step 1 of 1: Protoheme IX farnesyltransferase, gene ctaB (SGR_5589), UniProt B1W108, EC 2.5.1.141
  heme b + (2E,6E)-farnesyl diphosphate + H2O = Fe(II)-heme o + diphosphate [RHEA:28070]
  Location: Cell membrane; Multi-pass membrane protein
  Evidence for the pathway: by sequence model
